ARL15
Organism: Homo sapiens
Identifier: Q9NXU5
Protein name: ADP-ribosylation factor-like protein 15

Regulation collected from pathway and interaction resources:
1. CREB1 (Cyclic AMP-responsive element-binding protein 1) activates ARL15 [SPIKE; PMID 20864035]
2. AR (Androgen receptor) regulates transcription of ARL15 [HTRIdb; PMID 20610535]
3. Binding partners, no direction known: B4GALT3 [HPRD, SPIKE; PMID 16169070]; CCDC90B [HPRD, SPIKE; PMID 16169070]; CRMP1 [HPRD, SPIKE; PMID 16169070]; FUNDC2 [HPRD, SPIKE; PMID 16169070]; GAPDH [HPRD, SPIKE; PMID 16169070, 16713569]; GRIPAP1 [HPRD, SPIKE; PMID 16169070]; PDE6D [HPRD, HuRI, IntAct, SPIKE; PMID 16169070, 32296183]; PTN [HPRD, SPIKE; PMID 16169070, 16713569]; RPL8 [HPRD, SPIKE; PMID 16169070]; TFG [HPRD, SPIKE; PMID 16169070]; UBR1 [HPRD, SPIKE; PMID 16169070]; UNC119 [HPRD, HuRI, IntAct, SPIKE; PMID 16169070, 32296183]

Intercellular roles and location: intracellular